Reaction: succinate + L-selenocystathionine = C05701 + L-selenocysteine
Not balanced or not checked.

The same reaction in each source database:
- ModelSEED: Selenocysteine + C05701 = Succinate + Selenocystathionine

Names: cystathionine gamma-synthase, chloroplast / O-succinylhomoserine (Thiol)-lyase (CGS); R04946_c; cystathionine gamma-synthase, O-succinylhomoserine (Thiol)-lyase (CGS); cystathionine gamma-synthase
EC numbers: 2.5.1.48 (cystathionine gamma-synthase)
Source identifiers: ModelSEED rxn31687
MetaNetX MNXR179998
